MNXR189195: (3R,6Z,9Z,12Z,15Z,18Z,21Z)-3-hydroxytetracosahexaenoyl-CoA:NAD+ oxidoreductase

Reaction: NADH (MNXM10) + H(+) (MNXM1) + 3-oxo-(6Z,9Z,12Z,15Z,18Z,21Z)-tetracosahexaenoyl-CoA (MNXM91783) = (3R)-hydroxy-(6Z,9Z,12Z,15Z,18Z,21Z)-tetracosahexaenoyl-CoA (MNXM1103305) + NAD(+) (MNXM8)
Mass and charge balanced.
Compounds:
- NADH (MNXM10; chebi:57945), C21H27N7O14P2, charge -2, SMILES NC(=O)C1=CN([C@@H]2O[C@H](COP(=O)([O-])OP(=O)([O-])OC[C@H]3O[C@@H](N4C=NC5=C4N=CN=C5N)[C@H](O)[C@@H]3O)[C@@H](O)[C@H]2O)C=CC1
- H(+) (MNXM1; mnx:PROTON), H, charge 1, SMILES [H+]
- 3-oxo-(6Z,9Z,12Z,15Z,18Z,21Z)-tetracosahexaenoyl-CoA (MNXM91783; chebi:74304), C45H64N7O18P3S, charge -4, SMILES CC/C=C\C/C=C\C/C=C\C/C=C\C/C=C\C/C=C\CCC(=O)CC(=O)SCCNC(=O)CCNC(=O)[C@H](O)C(C)(C)COP(=O)([O-])OP(=O)([O-])OC[C@H]1O[C@@H](N2C=NC3=C2N=CN=C3N)[C@H](O)[C@@H]1OP(=O)([O-])[O-]
- (3R)-hydroxy-(6Z,9Z,12Z,15Z,18Z,21Z)-tetracosahexaenoyl-CoA (MNXM1103305; chebi:229700), C45H66N7O18P3S, charge -4, SMILES CC/C=C\C/C=C\C/C=C\C/C=C\C/C=C\C/C=C\CC[C@@H](O)CC(=O)SCCNC(=O)CCNC(=O)[C@H](O)C(C)(C)COP(=O)([O-])OP(=O)([O-])OC[C@H]1O[C@@H](N2C=NC3=C2N=CN=C3N)[C@H](O)[C@@H]1OP(=O)([O-])[O-]
- NAD(+) (MNXM8; chebi:57540), C21H26N7O14P2, charge -1, SMILES NC(=O)C1=CC=C[N+]([C@@H]2O[C@H](COP(=O)([O-])OP(=O)([O-])OC[C@H]3O[C@@H](N4C=NC5=C4N=CN=C5N)[C@H](O)[C@@H]3O)[C@@H](O)[C@H]2O)=C1
EC numbers: 1.1.1.-; 1.1.1.211 (long-chain-3-hydroxyacyl-CoA dehydrogenase)

The same reaction in each source database:
- KEGG R07936 ((3R,6Z,9Z,12Z,15Z,18Z,21Z)-3-hydroxytetracosahexaenoyl-CoA:NAD+ oxidoreductase): (3R,6Z,9Z,12Z,15Z,18Z,21Z)-3-Hydroxytetracosahexaenoyl-CoA + NAD+ <=> (6Z,9Z,12Z,15Z,18Z,21Z)-3-Oxotetracosahexaenoyl-CoA + NADH + H+
- ModelSEED rxn07726 (R07936): NAD + (6Z,9Z,12Z,15Z,18Z,21Z)-3-Hydroxytetracosahexa-6,9,12,15,18,21- enoyl-CoA = NADH + H+ + (6Z,9Z,12Z,15Z,18Z,21Z)-3-Oxotetracosahexa-6,9,12,15,18,21-enoyl-CoA
